Automatic matches of the figure's words to Mus musculus gene names (unchecked): Ccl2, Ang2, smc

Caption: Flow restriction upon occlusion of a main arterial route results in downstream ischaemia and increases the shear forces on the vessel wall of upstream, preformed collateral vessels, inducing the release of different cytokines and chemokines (black triangles). Chemoattractant cues such as CCL2 (MCP1) and/or vessel permeability molecules, including ANG2 (white circles), promote − directly or indirectly − macrophage recruitment to the immature collaterals. Subsequently, ANG1 (black circles) induces transcriptional downregulation of Phd2, activating the NF-κB pathway. In turn, NF-κB upregulates Tie2 in a feed-forward loop where TIE2 receptor is functionally required to sustain the in situ programming of macrophages towards a proarteriogenic, M2-like phenotype. TEMs are then required to promote the maturation of collateral vessels (arteriogenesis).
Paper: PHD2 regulates arteriogenic macrophages through TIE2 signalling. Alexander Hamm, et al. EMBO Mol Med. 2013 Jun;5(6):843-857. PMC3779447, Figure 7
Pathway figure: PHD2 regulates arteriogenic macrophages through TIE2 signalling
